a ganglioside GQ1c (d18:1(4E)) + CMP-N-acetyl-beta-neuraminate = a ganglioside GP1calpha (d18:1(4E)) + CMP + H(+)
Rhea reaction RHEA:47604

Left side:
- a ganglioside GQ1c (d18:1(4E)) [α-Neu5Ac-(2→3)-β-Gal-(1→3)-β-GalNAc-(1→4)-[α-Neu5Ac-(2→8)-α-Neu5Ac-(2→8)-α-Neu5Ac-(2→3)]-β-Gal-(1→4)-β-Glc-(1↔1')-Cer(4−)]: CHEBI:87791; formula C89H143N6O55R, charge -4; SMILES *C(=O)N[C@@H](CO[C@@H]1O[C@H](CO)[C@@H](O[C@@H]2O[C@H](CO)[C@H](O[C@@H]3O[C@H](CO)[C@H](O)[C@H](O[C@@H]4O[C@H](CO)[C@H](O)[C@H](O[C@]5(C(=O)[O-])C[C@H](O)[C@@H](NC(C)=O)[C@H]([C@H](O)[C@H](O)CO)O5)[C@H]4O)[C@H]3NC(C)=O)[C@H](O[C@]3(C(=O)[O-])C[C@H](O)[C@@H](NC(C)=O)[C@H]([C@H](O)[C@@H](CO)O[C@]4(C(=O)[O-])C[C@H](O)[C@@H](NC(C)=O)[C@H]([C@H](O)[C@@H](CO)O[C@]5(C(=O)[O-])C[C@H](O)[C@@H](NC(C)=O)[C@H]([C@H](O)[C@H](O)CO)O5)O4)O3)[C@H]2O)[C@H](O)[C@H]1O)[C@H](O)/C=C/CCCCCCCCCCCCC
- CMP-N-acetyl-beta-neuraminate [CMP-N-acetyl-β-neuraminate(2−)]: CHEBI:57812; formula C20H29N4O16P, charge -2; SMILES CC(=O)N[C@H]1[C@H]([C@H](O)[C@H](O)CO)O[C@](OP(=O)([O-])OC[C@H]2O[C@@H](n3ccc(N)nc3=O)[C@H](O)[C@@H]2O)(C(=O)[O-])C[C@@H]1O
Right side:
- a ganglioside GP1calpha (d18:1(4E)) [α-Neu5Ac-(2→3)-β-D-Gal-(1→3)-[α-Neu5Ac-(2→6)]-β-D-GalNAc-(1→4)-[α-Neu5Ac-(2→8)-α-Neu5Ac-(2→8)-α-Neu5Ac-(2→3)]-β-D-Gal-(1→4)-β-D-Glc-(1↔1')-Cer(5−)]: CHEBI:87802; formula C100H159N7O63R, charge -5; SMILES *C(=O)N[C@@H](CO[C@@H]1O[C@H](CO)[C@@H](O[C@@H]2O[C@H](CO)[C@H](O[C@@H]3O[C@H](CO[C@]4(C(=O)[O-])C[C@H](O)[C@@H](NC(C)=O)[C@H]([C@H](O)[C@H](O)CO)O4)[C@H](O)[C@H](O[C@@H]4O[C@H](CO)[C@H](O)[C@H](O[C@]5(C(=O)[O-])C[C@H](O)[C@@H](NC(C)=O)[C@H]([C@H](O)[C@H](O)CO)O5)[C@H]4O)[C@H]3NC(C)=O)[C@H](O[C@]3(C(=O)[O-])C[C@H](O)[C@@H](NC(C)=O)[C@H]([C@H](O)[C@@H](CO)O[C@]4(C(=O)[O-])C[C@H](O)[C@@H](NC(C)=O)[C@H]([C@H](O)[C@@H](CO)O[C@]5(C(=O)[O-])C[C@H](O)[C@@H](NC(C)=O)[C@H]([C@H](O)[C@H](O)CO)O5)O4)O3)[C@H]2O)[C@H](O)[C@H]1O)[C@H](O)/C=C/CCCCCCCCCCCCC
- CMP [cytidine 5'-monophosphate(2−)]: CHEBI:60377; formula C9H12N3O8P, charge -2; SMILES Nc1ccn([C@@H]2O[C@H](COP(=O)([O-])[O-])[C@@H](O)[C@H]2O)c(=O)n1
- H(+) [hydron]: CHEBI:15378; formula H, charge 1; SMILES [H+]
Reaction SMILES (left to right): *C(=O)N[C@@H](CO[C@@H]1O[C@H](CO)[C@@H](O[C@@H]2O[C@H](CO)[C@H](O[C@@H]3O[C@H](CO)[C@H](O)[C@H](O[C@@H]4O[C@H](CO)[C@H](O)[C@H](O[C@]5(C(=O)[O-])C[C@H](O)[C@@H](NC(C)=O)[C@]([H])([C@H](O)[C@H](O)CO)O5)[C@H]4O)[C@H]3NC(C)=O)[C@H](O[C@]3(C(=O)[O-])C[C@H](O)[C@@H](NC(C)=O)[C@]([H])([C@H](O)[C@@H](CO)O[C@]4(C(=O)[O-])C[C@H](O)[C@@H](NC(C)=O)[C@]([H])([C@H](O)[C@@H](CO)O[C@]5(C(=O)[O-])C[C@H](O)[C@@H](NC(C)=O)[C@]([H])([C@H](O)[C@H](O)CO)O5)O4)O3)[C@H]2O)[C@H](O)[C@H]1O)[C@H](O)/C=C/CCCCCCCCCCCCC.[H][C@@]1([C@H](O)[C@H](O)CO)O[C@](OP(=O)([O-])OC[C@H]2O[C@@H](N3C=CC(N)=NC3=O)[C@H](O)[C@@H]2O)(C(=O)[O-])C[C@H](O)[C@H]1NC(C)=O>>*C(=O)N[C@@H](CO[C@@H]1O[C@H](CO)[C@@H](O[C@@H]2O[C@H](CO)[C@H](O[C@@H]3O[C@H](CO[C@]4(C(=O)[O-])C[C@H](O)[C@@H](NC(C)=O)[C@]([H])([C@H](O)[C@H](O)CO)O4)[C@H](O)[C@H](O[C@@H]4O[C@H](CO)[C@H](O)[C@H](O[C@]5(C(=O)[O-])C[C@H](O)[C@@H](NC(C)=O)[C@]([H])([C@H](O)[C@H](O)CO)O5)[C@H]4O)[C@H]3NC(C)=O)[C@H](O[C@]3(C(=O)[O-])C[C@H](O)[C@@H](NC(C)=O)[C@]([H])([C@H](O)[C@@H](CO)O[C@]4(C(=O)[O-])C[C@H](O)[C@@H](NC(C)=O)[C@]([H])([C@H](O)[C@@H](CO)O[C@]5(C(=O)[O-])C[C@H](O)[C@@H](NC(C)=O)[C@]([H])([C@H](O)[C@H](O)CO)O5)O4)O3)[C@H]2O)[C@H](O)[C@H]1O)[C@H](O)/C=C/CCCCCCCCCCCCC.NC1=NC(=O)N([C@@H]2O[C@H](COP(=O)([O-])[O-])[C@@H](O)[C@H]2O)C=C1.[H+]
Status: approved, chemically balanced.
Specific form of: a ganglioside GQ1c + CMP-N-acetyl-beta-neuraminate = a ganglioside GP1c alpha + CMP + H(+) (RHEA:80035)
